Flavonoid biosynthesis in Trifolium subterraneum (Subterranean clover)

Class: Secondary metabolite biosynthesis

Member: Chalcone synthase 1, gene CHS1, UniProt P51083, EC 2.3.1.74
  (E)-4-coumaroyl-CoA + 3 malonyl-CoA + 3 H(+) = 2',4,4',6'-tetrahydroxychalcone + 3 CO2 + 4 CoA [RHEA:11128]
  Function: The primary product of this enzyme is 4,2',4',6'-tetrahydroxychalcone (also termed naringenin-chalcone or chalcone) which can under specific conditions spontaneously isomerize into naringenin.
Member: Chalcone synthase 2, gene CHS2, UniProt P51084, EC 2.3.1.74
  (E)-4-coumaroyl-CoA + 3 malonyl-CoA + 3 H(+) = 2',4,4',6'-tetrahydroxychalcone + 3 CO2 + 4 CoA [RHEA:11128]
Member: Chalcone synthase 3, gene CHS3, UniProt P51085, EC 2.3.1.74
  (E)-4-coumaroyl-CoA + 3 malonyl-CoA + 3 H(+) = 2',4,4',6'-tetrahydroxychalcone + 3 CO2 + 4 CoA [RHEA:11128]
  Function: The primary product of this enzyme is 4,2',4',6'-tetrahydroxychalcone (also termed naringenin-chalcone or chalcone) which can under specific conditions spontaneously isomerize into naringenin.
Member: Chalcone synthase 4, gene CHS4, UniProt P51086, EC 2.3.1.74
  (E)-4-coumaroyl-CoA + 3 malonyl-CoA + 3 H(+) = 2',4,4',6'-tetrahydroxychalcone + 3 CO2 + 4 CoA [RHEA:11128]
Member: Chalcone synthase 5, gene CHS5, UniProt P51087, EC 2.3.1.74
  (E)-4-coumaroyl-CoA + 3 malonyl-CoA + 3 H(+) = 2',4,4',6'-tetrahydroxychalcone + 3 CO2 + 4 CoA [RHEA:11128]
  Function: The primary product of this enzyme is 4,2',4',6'-tetrahydroxychalcone (also termed naringenin-chalcone or chalcone) which can under specific conditions spontaneously isomerize into naringenin.
Member: Chalcone synthase 6, gene CHS6, UniProt P51088, EC 2.3.1.74
  (E)-4-coumaroyl-CoA + 3 malonyl-CoA + 3 H(+) = 2',4,4',6'-tetrahydroxychalcone + 3 CO2 + 4 CoA [RHEA:11128]
  Function: The primary product of this enzyme is 4,2',4',6'-tetrahydroxychalcone (also termed naringenin-chalcone or chalcone) which can under specific conditions spontaneously isomerize into naringenin.
